Curated chemical-gene interactions, Comparative Toxicogenomics Database
Organism: Anguilla japonica

Interactions in context:
- CYP19A1 protein affects the metabolism of the compound (PMID 12568797)

Compound: Androstenedione (MeSH D000735)
